2-methoxy-6-polyprenyl-1,4-benzoquinol methylase
EC 2.1.1.201
Class: Transferases > Transferring one-carbon groups > Methyltransferases
Systematic name: S-adenosyl-L-methionine:2-methoxy-6-(all-trans-polyprenyl)benzene-1,4-diol 5-C-methyltransferase
Also called: ubiE (gene name, ambiguous); COQ5

Reaction
- S-adenosyl-L-methionine + 2-methoxy-6-(all-trans-polyprenyl)benzene-1,4-diol = S-adenosyl-L-homocysteine + 5-methoxy-2-methyl-3-(all-trans-polyprenyl)benzene-1,4-diol

Reactions in KEGG
- S-Adenosyl-L-methionine + 2-Methoxy-6-all-trans-polyprenyl-1,4-benzoquinol <=> S-Adenosyl-L-homocysteine + 5-Methoxy-2-methyl-3-(all-trans-polyprenyl)benzene-1,4-diol (R09737)
- 2-Hexaprenyl-6-methoxy-1,4-benzoquinone + S-Adenosyl-L-methionine <=> 2-Hexaprenyl-3-methyl-6-methoxy-1,4-benzoquinone + S-Adenosyl-L-homocysteine (R04983)

Substrates
- S-adenosyl-L-methionine; 2-methoxy-6-(all-trans-polyprenyl)benzene-1,4-diol

Products
- S-adenosyl-L-homocysteine; 5-methoxy-2-methyl-3-(all-trans-polyprenyl)benzene-1,4-diol

Pathways
- Ubiquinone and other terpenoid-quinone biosynthesis (map00130)
- Metabolic pathways (map01100)
- Biosynthesis of secondary metabolites (map01110)

Comment
- This enzyme is involved in ubiquinone biosynthesis. Ubiquinones from different organisms have a different number of prenyl units (for example, ubiquinone-6 in Saccharomyces, ubiquinone-9 in rat and ubiquinone-10 in human), and thus the natural substrate for the enzymes from different organisms has a different number of prenyl units. However, the enzyme usually shows a low degree of specificity regarding the number of prenyl units. For example, when the COQ5 gene from Saccharomyces cerevisiae is introduced into Escherichia coli, it complements the respiratory deficiency of an ubiE mutant [3]. The bifunctional enzyme from Escherichia coli also catalyses the methylation of demethylmenaquinol-8 (this activity is classified as EC 2.1.1.163) [1].

Orthologs
- 2-methoxy-6-polyprenyl-1,4-benzoquinol methylase (COQ5, K06127): human COQ5; budding yeast COQ5; Arabidopsis AT5G57300
- demethylmenaquinone methyltransferase / 2-methoxy-6-polyprenyl-1,4-benzoquinol methylase (ubiE, K03183): E. coli ubiE

History
- EC 2.1.1.201 created 2011

References
- Lee PT et al. A C-methyltransferase involved in both ubiquinone and menaquinone biosynthesis: isolation and identification of the Escherichia coli ubiE gene. J Bacteriol 179:1748-54 (1997) PMID:9045837
- Young IG et al. Characterization and genetic analysis of mutant strains of Escherichia coli K-12  accumulating the biquinone precursors 2-octaprenyl-6-methoxy-1,4-benzoquinone and 2-octaprenyl-3-methyl-6-methoxy-1,4-benzoquinone. J Bacteriol 105:769-78 (1971) PMID:4323297
- Dibrov E et al. The COQ5 gene encodes a yeast mitochondrial protein necessary for ubiquinone biosynthesis and the assembly of the respiratory chain. J Biol Chem 272:9175-81 (1997) PMID:9083048
- Barkovich RJ et al. Characterization of the COQ5 gene from Saccharomyces cerevisiae. Evidence for a C-methyltransferase in ubiquinone biosynthesis. J Biol Chem 272:9182-8 (1997) PMID:9083049
